Ortholog: 1-phosphatidylinositol-5-phosphate 4-kinase
KEGG ortholog K00920
Symbol: PIP4K2
EC: 2.7.1.149

[Reactions catalysed]
ATP + 1-Phosphatidyl-1D-myo-inositol 5-phosphate <=> ADP + 1-Phosphatidyl-D-myo-inositol 4,5-bisphosphate (R05803)

[Pathways]
Inositol phosphate metabolism (map00562)
Metabolic pathways (map01100)
Phosphatidylinositol signaling system (map04070)
Regulation of actin cytoskeleton (map04810)

[Functional classification]
Enzymes > 2. Transferases > 2.7  Transferring phosphorus-containing groups > 2.7.1  Phosphotransferases with an alcohol group as acceptor > 2.7.1.149  1-phosphatidylinositol-5-phosphate 4-kinase

[Genes in model organisms]
Homo sapiens (human): PIP4K2A, PIP4K2C, PIP4K2B
Mus musculus (house mouse): Pip4k2b, Pip4k2c, Pip4k2a
Caenorhabditis elegans (nematode): ppk-2
Rattus norvegicus (rat): Pip4k2a, Pip4k2c, Pip4k2b
Danio rerio (zebrafish): pip4k2cb, pip4k2ca, pip4k2ab, pip4k2aa

[Cross-references]
GO: 0016309

[References]
Boronenkov IV and Anderson RA. The sequence of phosphatidylinositol-4-phosphate 5-kinase defines a novel family of lipid kinases. J Biol Chem 270:2881-4 (1995) PMID:7852364
